Organism: Mus musculus

Receptors in cell-cell communication lists:
Ngfr (Tumor necrosis factor receptor superfamily member 16): listed by Baccin 2020, Cain 2020, CellChatDB v2, CellTalkDB, ConnectomeDB2025, Ding 2016, LIANA mouse consensus, NicheNet v1, OmniPath ligrecextra, Skelly 2018, Yuzwa 2016; NT signalling; secreted signaling; stimulation; GrowthFactor; secreted ligand; curators' verdict: not expressed; PMID 22465479, 27434667, 20036257, 9775403
Ntrk3 (NT-3 growth factor receptor): listed by Baccin 2020, Cain 2020, CellChatDB v2, CellTalkDB, ConnectomeDB2025, Ding 2016, LIANA mouse consensus, NicheNet v1, OmniPath ligrecextra, Skelly 2018, Yuzwa 2016; NT signalling; secreted signaling; inferred from the human pair; stimulation; GrowthFactor; secreted ligand; curators' verdict: not expressed; PMID 27908981, 22465479, 7679912, 9488719, 9973222, 1653651, 10713102, 23331499, 9775403
Ntrk1 (High affinity nerve growth factor receptor): listed by Baccin 2020, Cain 2020, CellChatDB v2, CellTalkDB, ConnectomeDB2025, LIANA mouse consensus, NicheNet v1, OmniPath ligrecextra, Skelly 2018, Yuzwa 2016; NT signalling; secreted signaling; inferred from the human pair; stimulation; GrowthFactor; secreted ligand; curators' verdict: not expressed; PMID 27908981, 22465479, 17439940
Ntrk2 (BDNF/NT-3 growth factors receptor): listed by Baccin 2020, Cain 2020, CellChatDB v2, CellTalkDB, ConnectomeDB2025, LIANA mouse consensus, NicheNet v1, OmniPath ligrecextra, Skelly 2018, Yuzwa 2016; NT signalling; secreted signaling; inferred from the human pair; stimulation; GrowthFactor; secreted ligand; curators' verdict: not expressed; PMID 27908981, 22465479, 8621424
Sorcs2 (VPS10 domain-containing receptor SorCS2): listed by NicheNet v1; predicted

Ligand: Ntf3
Protein name: Neurotrophin-3